Piperazines
Electrophorus electricus, Comparative Toxicogenomics Database, MeSH D010879

Piperazines analog results in decreased activity of protein:
- ACHE (PMID 29457667)
